Reaction: Na(+) [side 1] + arsenous acid [side 2] = Na(+) [side 2] + arsenous acid [side 1]
Mass and charge balanced. Transport between compartments.
Compounds:
- Na(+) (MNXM27; chebi:29101), Na, charge 1, SMILES [Na+]
- arsenous acid (MNXM739275; chebi:49900), H3AsO3, charge 0, SMILES [H]O[As](O[H])O[H]

The same reaction in each source database:
- BiGG: Sodium [cytosol] + Arsenite [periplasm] = Arsenite [cytosol] + Sodium [periplasm]

Names: Arsenite transporter via sodium antiport (periplasm)

Source identifiers: BiGG ASO3t4pp
MetaNetX MNXR96071
